Organism: Homo sapiens
Source: CORUM
Cell line: HeLa cells, LNCaP cells
Purification: anti tag coimmunoprecipitation
Reference: PMID 12972618

Subunits (3):
- CLNS1A (chloride nucleotide-sensitive channel 1A): Methylosome subunit pICln
- PRMT5 (protein arginine methyltransferase 5): Protein arginine N-methyltransferase 5
- WDR77 (WD repeat domain 77): Methylosome protein WDR77

Complex: MEP50-PRMT5-ICLN complex
This complex contains the protein arginine methyltransferase 5 (PRMT5), which acts synergistically with p44 (WDR77) to enhance androgen receptor-driven gene expression in a methyltransferase-independent manner.
Synonyms: AR-coactivator complex; p44-PRMT-ICLN complex
Functions: DNA binding; nucleus; androgen receptor signaling pathway; prostate gland development; positive regulation of DNA-templated transcription
Disease: Overexpression of WDR77 (p44) correlates with prostate tumorigenesis.
